ARF4: innate immunity interactions
Curated in InnateDB. Organism: Homo sapiens.

- ARF4 interacts with RCHY1 (physical association). pull down, epithelial cell, embryonic kidney cell line, PMID 21988832; affinity chromatography technology, PMID 21988832
- ARF4 interacts with SDCBP2 (physical association). two hybrid, PMID 25416956